SynGO synapse annotation of Lrrc4b
Organism: Rattus norvegicus
Type: Gene Ontology causal activity model
Rationale: LRRC4b was enriched in postsynaptic density fractions. 15/01/2018 Pim - Postsynaptic (as opposed to presynatic) localization of the LRRC4b protein is evidenced by the experiments in Fig.4 that show "Direct aggregation of NGL-3 on the surface of dendrites induces coclustering of excitatory postsynaptic proteins." and the known interaction of NGL-3 with PSD-95 (see additional literature). - Based on the known transmembrane topology of the protein, the "integral component of ... membrane" term was chosen.. Experimental description: Figure legend Figure 2: Expression patterns of NGL-3 proteins in rat brain.
Gene products: Lrrc4b

Annotated activities:
1. activity of Lrrc4b [PMID 19252495]
   occurs in: postsynaptic density membrane (part of brain) [PMID 19252495]